Abbott 29590
Cavia porcellus, Comparative Toxicogenomics Database, MeSH C000979

Interactions in context:
- Abbott 29590 inhibits the reaction [Zymosan results in increased secretion of GUSB protein] (PMID 712644)
